ECHS1 (enoyl CoA hydratase, short chain, 1, mitochondrial)
Signalling relations curated in SPIKE. Organism: Homo sapiens.

- Interacts with: ATG5 (Y2H) [PMID 17145710]; PAK2 (Y2H) [PMID 17145710]; TIMP2 (Y2H) [PMID 17145710]; TFE3 (Y2H) [PMID 17145710]; TRAF6 (Y2H) [PMID 17145710]; CSH1 (Y2H) [PMID 17145710]; SMURF2 (Y2H) [PMID 18157088]; GABARAPL2 (Y2H) [PMID 17145710]; FTSJ1 (Y2H) [PMID 17145710]; VHL (Y2H) [PMID 17145710]; ZNG1B (IP) [PMID 16169070]; HLA-B (Y2H) [PMID 17145710]; YWHAZ [PMID 15161933]; PRKAB1 (Y2H) [PMID 17145710]; EIF1B (Y2H) [PMID 17145710]; EPB41 (Y2H) [PMID 17145710, 17353931]; TNIK (Y2H) [PMID 17145710]; RIPK2 (Y2H) [PMID 17145710]; MCC (Y2H) [PMID 17145710]; TRIM63 (Y2H) [PMID 18157088]; IKBKE (Y2H) [PMID 17145710]